A biochemical reaction

## Equation
6-Deoxy-6-sulfo-D-galactono-1,5-lactone + H2O <=> 6-Deoxy-6-sulfo-D-galactonate

## Pathways
Sulfoquinovose metabolism (map00566)

The reaction described above: 6-deoxy-6-sulfo-D-galactono-1,5-lactone lactonohydrolase
KEGG reaction R13620

## Enzymes
6-deoxy-6-sulfo-D-galactonolactonase (EC 3.1.1.125)

## Orthologs
6-deoxy-6-sulfo-D-galactonolactonase (sfcD, K28721)
